Automatic matches of the figure's words to Homo sapiens gene names (unchecked): MIF, HMGB1, TLR4, MYD88

Caption: Signaling pathway involved in the development of persistent bladder hyperalgesia. Repeated activation (3×) of bladder PAR4 receptors establishes a spinal (L6/S1) mechanism involving MIF and HMGB1 that maintains persistent bladder pain. MIF acts upstream of HMGB1. Blocking either MIF or HMGB1 reduces persistent bladder pain. Both TLR4 and RAGE (both HMGB1 receptors) mediate persistent bladder pain. TRIF may modulate the onset of persistent bladder pain, though the role of MyD88 remains to be determined. HMGB1: High mobility group box 1; MIF: Migration inhibitory factor; PAR4: Protease-activated receptor-4; RAGE: Receptor for advanced glycation end product; TLR4: Toll-like receptor-4
Paper: Modulation of persistent bladder pain in mice: The role of macrophage migration inhibitory factor, high mobility group box-1, and downstream signaling pathways. Shaojing Ye, et al. Bladder (San Franc). 2024;11(2). PMC11555136, F5
Pathway figure: Signaling pathway involved in the development of persistent bladder hyperalgesia
